E3 ubiquitin ligase: DWA2 (DWD (DDB1-binding WD40 protein) hypersensitive to ABA 2)
Species: Arabidopsis thaliana
Database: UbiBrowser, known E3 ligase substrates
Description: E3 family: Other

Substrates (1):
- ABI5 (Basic-leucine zipper (bZIP) transcription factor family protein): PMID 22199232
